Relations of Homo sapiens OR4N4 in Comparative Toxicogenomics Database, through Pathway Commons
This database curates links between chemicals and genes. Its gene-to-gene pairs are inferred by rule, often only because both genes are linked to the same chemical, so the cited papers may not show a direct effect.

OR4N4 is affected by CGP 52608 [PMID 28238834]; benzo[a]pyrene [PMID 27901495]; cobalt dichloride [PMID 20105288]; crocidolite asbestos [PMID 17331233]; silicon dioxide [PMID 23806026]; theophylline [PMID 18951874]; valproic acid [PMID 29154799].
OR4N4 is in a complex with RORA.